Ortholog: acetyl-CoA carboxylase carboxyl transferase subunit beta
KEGG ortholog K01963
Symbol: accD
EC: 6.4.1.2, 2.1.3.15

Reactions catalysed
  ATP + Acetyl-CoA + HCO3- <=> ADP + Orthophosphate + Malonyl-CoA (R00742)
  Acetyl-CoA + Carboxybiotin-carboxyl-carrier protein <=> Malonyl-CoA + Holo-[carboxylase] (R04386)

Pathways
  Fatty acid biosynthesis (map00061)
  Pyruvate metabolism (map00620)
  Propanoate metabolism (map00640)
  Carbon fixation pathways in prokaryotes (map00720)
  Metabolic pathways (map01100)
  Biosynthesis of secondary metabolites (map01110)
  Microbial metabolism in diverse environments (map01120)
  Carbon metabolism (map01200)
  Fatty acid metabolism (map01212)

Modules
  Fatty acid biosynthesis, initiation (M00082)
  3-Hydroxypropionate bi-cycle (M00376)

Functional classification
  Enzymes > 2. Transferases > 2.1  Transferring one-carbon groups > 2.1.3  Carboxy- and carbamoyltransferases > 2.1.3.15  acetyl-CoA carboxytransferase
  Enzymes > 6. Ligases > 6.4  Forming carbon-carbon bonds > 6.4.1  Ligases that form carbon-carbon bonds (only sub-subclass identified to date) > 6.4.1.2  acetyl-CoA carboxylase

Genes in model organisms
  Arabidopsis thaliana (thale cress): accD
  Escherichia coli K-12 MG1655: accD
  Bacillus subtilis subsp. subtilis 168: accD
  Pseudomonas aeruginosa PAO1: accD
  Synechocystis sp. PCC 6803: accD

Cross-references
  COG: COG0777
  GO: 0003989

References
  Bilder P et al. The structure of the carboxyltransferase component of acetyl-coA carboxylase reveals a zinc-binding motif unique to the bacterial enzyme. Biochemistry 45:1712-22 (2006) doi:10.1021/bi0520479
